# RUSC1
Type: protein
Organism: Homo sapiens
Identifier: Q9BVN2
Protein name: AP-4 complex accessory subunit RUSC1

Curated causal relations that act on it:
TRAF6 (TNF receptor-associated factor 6) destabilizes RUSC1 by polyubiquitination.
  Evidence (PMID 19365808; Homo sapiens, HEK-293 cell): We demonstrated that NESCA and NEMO interact by their N-terminal region. Beside to NEMO, we revealed that NESCA directly associates to the E3 ubiquitin ligase TRAF6, which in turn catalyzes NESCA polyubiquitination. Finally, we demonstrated that NESCA overexpression strongly inhibits TRAF6-mediated polyubiquitination of NEMO.